Reaction: NADH (MNXM10) + an N-acyl-D-mannosaminolactone (MNXM5235) = N-Acyl-D-mannosamine (MNXM731942) + NAD(+) (MNXM8)
Not balanced or not checked.
Compounds:
- NADH (MNXM10; chebi:57945), C21H27N7O14P2, charge -2, SMILES NC(=O)C1=CN([C@@H]2O[C@H](COP(=O)([O-])OP(=O)([O-])OC[C@H]3O[C@@H](N4C=NC5=C4N=CN=C5N)[C@H](O)[C@@H]3O)[C@@H](O)[C@H]2O)C=CC1
- an N-acyl-D-mannosaminolactone (MNXM5235; chebi:17970), C7H10NO6*, charge 0, SMILES [*]C(=O)N[C@@H]1C(=O)O[C@H](CO)[C@@H](O)[C@@H]1O
- N-Acyl-D-mannosamine (MNXM731942; keggC:C00625), C7H12NO6*, charge 0, SMILES [*]C(=O)N[C@@H]1C(O)O[C@H](CO)[C@@H](O)[C@@H]1O
- NAD(+) (MNXM8; chebi:57540), C21H26N7O14P2, charge -1, SMILES NC(=O)C1=CC=C[N+]([C@@H]2O[C@H](COP(=O)([O-])OP(=O)([O-])OC[C@H]3O[C@@H](N4C=NC5=C4N=CN=C5N)[C@H](O)[C@@H]3O)[C@@H](O)[C@H]2O)=C1

The same reaction in each source database:
- KEGG: N-Acyl-D-mannosamine + NAD+ <=> N-Acyl-D-mannosaminolactone + NADH + H+
- MetaCyc: an N-acyl-D-mannosamine + NAD+ = an N-acyl-D-mannosaminolactone + NADH + H+

Names: N-acyl-D-mannosamine:NAD+ 1-oxidoreductase; N-acylmannosamine 1-dehydrogenase
EC numbers: 1.1.1.233 (N-acylmannosamine 1-dehydrogenase)
Source identifiers: KEGG R02651, MetaCyc N-ACYLMANNOSAMINE-1-DEHYDROGENASE-RXN
MetaNetX MNXR147736
